MNXR95361: Acyl-CoA: diacylglycerol acyltransferase (18:4(5Z,9Z,12Z,15Z))

Reaction: 1,2-Diacyl-sn-glycerol (1,2-di-(9Z)-octadecenoyl, 18:1(9Z)/18:1(9Z)) (MNXM145565) + Coniferonyl-coa (MNXM145706) = Triacylglycerol (18:1(9Z)/18:1(9Z)/18:4(5Z,9Z,12Z,15Z)) (MNXM146650) + CoA (MNXM727276)
Not balanced or not checked.
Compounds:
- 1,2-Diacyl-sn-glycerol (1,2-di-(9Z)-octadecenoyl, 18:1(9Z)/18:1(9Z)) (MNXM145565; biggM:12dgr1819Z1819Z)
- Coniferonyl-coa (MNXM145706; biggM:cacoa)
- Triacylglycerol (18:1(9Z)/18:1(9Z)/18:4(5Z,9Z,12Z,15Z)) (MNXM146650; biggM:tag1819Z1819Z1845Z9Z12Z15Z)
- CoA (MNXM727276; chebi:57287), C21H32N7O16P3S, charge -4, SMILES CC(C)(COP(=O)([O-])OP(=O)([O-])OC[C@H]1O[C@@H](N2C=NC3=C2N=CN=C3N)[C@H](O)[C@@H]1OP(=O)([O-])[O-])[C@@H](O)C(=O)NCCC(=O)NCCS

The same reaction in each source database:
- BiGG ACOADAGAT1819Z1819Z1845Z9Z12Z15Z (Acyl-CoA: diacylglycerol acyltransferase (18:4(5Z,9Z,12Z,15Z))): Coenzyme A + Triacylglycerol (18:1(9Z)/18:1(9Z)/18:4(5Z,9Z,12Z,15Z)) = 1,2-Diacyl-sn-glycerol (1,2-di-(9Z)-octadecenoyl, 18:1(9Z)/18:1(9Z)) + Coniferonyl-coa
- ModelSEED rxn34840 (acyl-CoA: diacylglycerol acyltransferase (18:4(5Z,9Z,12Z,15Z)); R_ACOADAGAT1819Z1819Z1845Z9Z12Z15Z): 1,2-Diacyl-sn-glycerol (1,2-di-(9Z)-octadecenoyl, 18:1(9Z)/18:1(9Z)) + coniferonyl-coa = CoA + Triacylglycerol (18:1(9Z)/18:1(9Z)/18:4(5Z,9Z,12Z,15Z))
